iron-III--chelated-carboxymycobactin-T--R8-carbon--final-carbon-is-carboxyl-group (cpd16948) in ModelSEED biochemistry

formula C33H44N5O12, charge -1, mass 702.0

BiGG fcmcbtt

Formed in:
- Fe+3 [inside] + carboxymycobactin-T--R8-carbon--final-carbon-is-carboxyl-group [outside] <=> iron-III--chelated-carboxymycobactin-T--R8-carbon--final-carbon-is-carboxyl-group [outside] (rxn13439)
Consumed in:
- iron-III--chelated-carboxymycobactin-T--R8-carbon--final-carbon-is-carboxyl-group <=> Fe+3 + carboxymycobactin-T--R8-carbon--final-carbon-is-carboxyl-group (rxn13440)